BioModels BIOMD0000000660: Barr2017 - Dynamics of p21 in hTert-RPE1 cells

Organism: Homo sapiens
Publication: PMID 28317845

Barr2017 - Dynamics of p21 in hTert-RPE1 cells
This deteministic model reveals that a bistable switch created by Cdt2, promotes irreversible S-phase entry by keeping p21 levels low, prevents premature S-phase exit upon DNA damage
This model is described in the article:
DNA damage during S-phase mediates the proliferation-quiescence decision in the subsequent G1 via p21 expression.
Barr AR, Cooper S, Heldt FS, Butera F, Stoy H, Mansfeld J, Novák B, Bakal C.
Nat Commun 2017 Mar; 8: 14728
Abstract:
Following DNA damage caused by exogenous sources, such as ionizing radiation, the tumour suppressor p53 mediates cell cycle arrest via expression of the CDK inhibitor, p21. However, the role of p21 in maintaining genomic stability in the absence of exogenous DNA-damaging agents is unclear. Here, using live single-cell measurements of p21 protein in proliferating cultures, we show that naturally occurring DNA damage incurred over S-phase causes p53-dependent accumulation of p21 during mother G2- and daughter G1-phases. High p21 levels mediate G1 arrest via CDK inhibition, yet lower levels have no impact on G1 progression, and the ubiquitin ligases CRL4Cdt2 and SCFSkp2 couple to degrade p21 prior to the G1/S transition. Mathematical modelling reveals that a bistable switch, created by CRL4Cdt2, promotes irreversible S-phase entry by keeping p21 levels low, preventing premature S-phase exit upon DNA damage. Thus, we characterize how p21 regulates the proliferation-quiescence decision to maintain genomic stability.

Compartments: Cell (size 1) BTO:0004790

Species
- MrnaP21: initial 1; UniProt P38936 CDKN1A; CHEBI:33699
- MrnaCy: initial 1; UniProt P24864 CCNE1; CHEBI:33699; UniProt P78396 CCNA1. mRNAs encoding for both CyclinA:Cdk2 and CyclinE:Cdk2 complexes
- MrnaP53: initial 1; CHEBI:33699; UniProt P04637 TP53
- P21: initial 0.72; UniProt P38936 CDKN1A
- Cy: initial 0.4; UniProt P24864 CCNE1; UniProt P78396 CCNA1. Both CyclinA:Cdk2 and CyclinE:Cdk2 complexes
- CyP21: initial 0; UniProt P24864 CCNE1; UniProt P38936 CDKN1A; UniProt P78396 CCNA1. Both CyclinA:Cdk2:p21 and CyclinE:Cdk2:p21 complexes
- aPcna: initial 0.5; UniProt P12004 PCNA
- Rc: initial 1; GO:0036387
- pRc: initial 0; GO:0036387
- aRc: initial 0; GO:0036387
- iRc: initial 0; GO:0036387
- Dna: initial 0; CHEBI:16991
- Dam: initial 0; NCIT:NCIT_C16507
- P53: initial 0; UniProt P04637 TP53
- Skp2: initial 1; fixed; UniProt Q13309 SKP2
- Cdt2: initial 1; fixed; UniProt Q9NZJ0 DTL
- iPcna: initial 0; UniProt P38936 CDKN1A; UniProt P12004 PCNA
- tP21: initial 0.72; fixed; UniProt P38936 CDKN1A
- tCy: initial 0.4; fixed; UniProt P78396 CCNA1; UniProt P24941 CDK2; UniProt P24864 CCNE1. Total level of both CyclinA:Cdk2 and CyclinE:Cdk2 complexes
- tPcna: initial 0.5; fixed; UniProt P12004 PCNA

Reactions
1. Synthesis of p21 mRNAs: (nothing) => MrnaP21
   rate = Cell * Constant_flux__irreversible(kSyMrna)
   GO:0009299
2. Synthesis of p21 mRNAs by p53: P53 => MrnaP21 + P53
   rate = Cell * kSyMrnaP53 * P53
   GO:0009299
3. Synthesis of cyclin mRNAs: (nothing) => MrnaCy
   rate = Cell * Constant_flux__irreversible(kSyMrna)
   GO:0009299
4. Synthesis of p53 mRNAs: (nothing) => MrnaP53
   rate = Cell * Constant_flux__irreversible(kSyMrna)
   GO:0009299
5. Degradation of p21 mRNAs: MrnaP21 => (nothing)
   rate = Cell * kDeMrna * MrnaP21
   GO:0006402
6. Degradation of cyclin mRNAs: MrnaCy => (nothing)
   rate = Cell * kDeMrna * MrnaCy
   GO:0006402
7. Degradation of p53 mRNAs: MrnaP53 => (nothing)
   rate = Cell * kDeMrna * MrnaP53
   GO:0006402
8. Synthesis of p21: MrnaP21 => MrnaP21 + P21
   rate = Cell * kSyP21 * MrnaP21
   GO:0045727
9. Degradation of p21: P21 => (nothing)
   modifiers: Skp2 (raises the rate), Cy (raises the rate), Cdt2 (raises the rate), aRc (raises the rate)
   rate = Cell * rDeP21_1(Cdt2, Cy, P21, Skp2, aRc, kDeP21, kDeP21Cy, kDeP21aRc)
   GO:0030163
10. Synthesis of cyclins: MrnaCy => MrnaCy + Cy
   rate = Cell * kSyCy * MrnaCy
   GO:0045727
11. Degradation of cyclins: Cy => (nothing)
   modifiers: Skp2 (raises the rate), Cy
   rate = Cell * rDeCy_1(Cy, Skp2, kDeCy, kDeCyCy)
   GO:0030163
12. Association and dissociation of CDK2:Cyclin and p21: Cy + P21 <=> CyP21
   rate = Cell * (kAsCyP21 * Cy * P21 - kDsCyP21 * CyP21)
   GO:0006461, GO:0043241
13. Degradation of cyclin in CDK2:Cyclin:p21 complexes: CyP21 => P21
   modifiers: Skp2 (raises the rate), Cy (raises the rate)
   rate = Cell * rDeCy_2(Cy, CyP21, Skp2, kDeCy, kDeCyCy)
   GO:0030163
14. Degradation of p21 in CDK2:Cyclin:p21 complexes: CyP21 => Cy
   modifiers: Skp2 (raises the rate), Cy, Cdt2 (raises the rate), aRc (raises the rate)
   rate = Cell * rDeP21_2(Cdt2, Cy, CyP21, Skp2, aRc, kDeP21, kDeP21Cy, kDeP21aRc)
   GO:0030163
15. Import of active PCNA: (nothing) => aPcna
   rate = Cell * Constant_flux__irreversible(kImPc)
   GO:0006606
16. Export of active PCNA: aPcna => (nothing)
   rate = Cell * kExPc * aPcna
   GO:0006611
17. Export of inactive PCNA: iPcna => P21
   rate = Cell * kExPc * iPcna
   GO:0006611
18. Association and dissociation of PCNA and p21: aPcna + P21 <=> iPcna
   rate = Cell * (kAsPcP21 * aPcna * P21 - kDsPcP21 * iPcna)
   GO:0043241, GO:0006461
19. Degradation of p21 in PCNA:p21 complexes: iPcna => aPcna
   modifiers: Skp2 (raises the rate), Cy (raises the rate), Cdt2 (raises the rate), aRc (raises the rate)
   rate = Cell * rDeP21_3(Cdt2, Cy, Skp2, aRc, iPcna, kDeP21, kDeP21Cy, kDeP21aRc)
   GO:0030163
20. Phosphorylation/priming of replication complexes: Rc => pRc
   modifier: Cy (raises the rate)
   rate = Cell * rPhRc_1(Cy, Rc, jCy, kPhRc, n)
   GO:0016310
21. Dephosphorylation of replication complexes: pRc => Rc
   rate = Cell * kDpRc * pRc
   GO:0016311
22. Association and dissociation of active PCNA and replication complexes: aPcna + pRc <=> aRc
   rate = Cell * (kAsRcPc * aPcna * pRc - kDsRcPc * aRc)
   GO:0006461, GO:0043241
23. Association and dissociation of inactive PCNA and replication complexes: iPcna + pRc <=> iRc
   rate = Cell * (kAsRcPc * iPcna * pRc - kDsRcPc * iRc)
   GO:0043241, GO:0006461
24. Association and dissociation of p21 and replication complexes: aRc + P21 <=> iRc
   rate = Cell * (kAsPcP21 * aRc * P21 - kDsPcP21 * iRc)
   GO:0006461, GO:0043241
25. Degradation of p21 in inactive replication complexes: iRc => aRc
   modifiers: Skp2 (raises the rate), Cy (raises the rate), Cdt2 (raises the rate), aRc
   rate = Cell * rDeP21_4(Cdt2, Cy, Skp2, aRc, iRc, kDeP21, kDeP21Cy, kDeP21aRc)
   GO:0030163
26. Synthesis of DNA: aRc => aRc + Dna
   rate = Cell * kSyDna * aRc
   GO:0000731
27. Dissassembly of RC: Rc => (nothing)
   modifier: Dna
   rate = Cell * rDsRc(Dna, Rc)
   GO:0043241
28. Dissassembly of pRC: pRc => (nothing)
   modifier: Dna
   rate = Cell * rDsRc_1(Dna, pRc)
   GO:0043241
29. Dissassembly of aRC: aRc => aPcna
   modifier: Dna
   rate = Cell * rDsRc_2(Dna, aRc)
   GO:0043241
30. Dissassembly of iRC: iRc => iPcna
   modifier: Dna
   rate = Cell * rDsRc_3(Dna, iRc)
   GO:0043241
31. Synthesis of p53: MrnaP53 => MrnaP53 + P53
   rate = Cell * kSyP53 * MrnaP53
   GO:0045727
32. Degradation of p53: P53 => (nothing)
   modifier: Dam (lowers the rate)
   rate = Cell * rDeP53_1(Dam, P53, jP53, kDeP53)
   GO:0030163
33. Induction of DNA damage: (nothing) => Dam
   rate = Cell * Constant_flux__irreversible(kGeDam)
34. Induction of DNA damage by replication: aRc => aRc + Dam
   rate = Cell * kGeDamArc * aRc
35. Repair of DNA damage: Dam => (nothing)
   modifier: P53 (raises the rate)
   rate = Cell * rReDam_1(Dam, P53, jDam, kReDam, kReDamP53)

Rules and equations
- tP21 = P21 + CyP21 + iPcna + iRc
- tCy = Cy + CyP21
- tPcna = aPcna + iPcna + aRc + iRc

Functions
- Constant_flux__irreversible(v) = v
- rDsRc(Dna, Rc) = {0 if Dna < 1; otherwise {1 * Rc if Dna > 1; otherwise 0.5 * Rc}}
- rDeP21_1(Cdt2, Cy, P21, Skp2, aRc, kDeP21, kDeP21Cy, kDeP21aRc) = (kDeP21 + kDeP21Cy * Skp2 * Cy + kDeP21aRc * Cdt2 * aRc) * P21
- rDeCy_1(Cy, Skp2, kDeCy, kDeCyCy) = (kDeCy + kDeCyCy * Skp2 * Cy) * Cy
- rDeCy_2(Cy, CyP21, Skp2, kDeCy, kDeCyCy) = (kDeCy + kDeCyCy * Skp2 * Cy) * CyP21
- rDeP21_2(Cdt2, Cy, CyP21, Skp2, aRc, kDeP21, kDeP21Cy, kDeP21aRc) = (kDeP21 + kDeP21Cy * Skp2 * Cy + kDeP21aRc * Cdt2 * aRc) * CyP21
- rDeP21_3(Cdt2, Cy, Skp2, aRc, iPcna, kDeP21, kDeP21Cy, kDeP21aRc) = (kDeP21 + kDeP21Cy * Skp2 * Cy + kDeP21aRc * Cdt2 * aRc) * iPcna
- rPhRc_1(Cy, Rc, jCy, kPhRc, n) = kPhRc * Cy^n / (jCy^n + Cy^n) * Rc
- rDeP21_4(Cdt2, Cy, Skp2, aRc, iRc, kDeP21, kDeP21Cy, kDeP21aRc) = (kDeP21 + kDeP21Cy * Skp2 * Cy + kDeP21aRc * Cdt2 * aRc) * iRc
- rDsRc_1(Dna, pRc) = {0 if Dna < 1; otherwise {1 * pRc if Dna > 1; otherwise 0.5 * pRc}}
- rDsRc_2(Dna, aRc) = {0 if Dna < 1; otherwise {1 * aRc if Dna > 1; otherwise 0.5 * aRc}}
- rDsRc_3(Dna, iRc) = {0 if Dna < 1; otherwise {1 * iRc if Dna > 1; otherwise 0.5 * iRc}}
- rDeP53_1(Dam, P53, jP53, kDeP53) = kDeP53 / (jP53 + Dam) * P53
- rReDam_1(Dam, P53, jDam, kReDam, kReDamP53) = (kReDam + kReDamP53 * P53 / (jDam + Dam)) * Dam

Parameters
kSyMrna = 0.02; kSyMrnaP53 = 0.08; kDeMrna = 0.02; kSyP21 = 0.0018; kDeP21 = 0.0025; kDeP21Cy = 0.007; kDeP21aRc = 1; kSyCy = 0.005; kAsCyP21 = 1; kDsCyP21 = 0.05; kDeCy = 0.002; kDeCyCy = 0.0002
kImPc = 0.003; kExPc = 0.006; kPhRc = 0.1; kDpRc = 0.01; jCy = 1.8; n = 6; kAsRcPc = 0.01; kDsRcPc = 0.001; kAsPcP21 = 100; kDsPcP21 = 0.01; kSyDna = 0.007; kSyP53 = 0.05
kDeP53 = 0.05; jP53 = 0.01; kGeDam = 0.001; kGeDamArc = 0.005; kReDam = 0.001; kReDamP53 = 0.005; jDam = 0.5